Text mining of the figure suggests these Homo sapiens genes: BAX, TJP1, IRF6, TLR4, TGFB1, TGFB2, TGFB3, TNF, NFKBIA, NFKB1, NFKB2, REL, RELA, RELB, IL10

Caption: The mechanism of DOP treatment in CCl4-induced liver fibrosis through intestinal homeostasis and LPS-TLR4-NF-κB signaling.
Paper: Dendrobium officinale Polysaccharide Protected CCl4-Induced Liver Fibrosis Through Intestinal Homeostasis and the LPS-TLR4-NF-κB Signaling Pathway. Kaiping Wang, et al. Front Pharmacol. 2020;11:240. PMC7080991, F8
Pathway figure: Mechanism of DOP treatment in CCl4-induced liver fibrosis through intestinal homeostasis and LPS-TLR4-NFKB signaling
